Causal activity model. Organism: Mus musculus.

1. activity of Cd2ap [mutant phenotype: PMID 27076424]
   occurs in: neuron [PMID 27076424]
   is causally upstream of or within response to wounding [mutant phenotype: PMID 27076424]

2. activity of Cd2ap [mutant phenotype: PMID 27076424]
   occurs in: neuron projection [PMID 27076424]
   is causally upstream of or within regulation of synaptic plasticity [mutant phenotype: PMID 27076424]

3. activity of Cd2ap [mutant phenotype: PMID 27076424]
   occurs in: neuron projection [PMID 27076424]
   is causally upstream of or within collateral sprouting [mutant phenotype: PMID 27076424]

4. activity of Cd2ap [mutant phenotype: PMID 27076424]
   occurs in: growth cone [PMID 27076424]
   is causally upstream of or within filopodium assembly [mutant phenotype: PMID 27076424]

5. activity of Cd2ap [direct assay: PMID 27076424]
   is causally upstream of or within regulation of protein binding [direct assay: PMID 27076424]

6. activity of Cd2ap [mutant phenotype: PMID 27076424]
   is causally upstream of or within neurotrophin signaling pathway [mutant phenotype: PMID 27076424]

7. activity of Cd2ap [mutant phenotype: PMID 27076424]
   is causally upstream of or within phosphatidylinositol 3-kinase/protein kinase B signal transduction [mutant phenotype: PMID 27076424]

8. activity of Cd2ap [mutant phenotype: PMID 27076424]
   is causally upstream of or within Rab protein signal transduction [mutant phenotype: PMID 27076424]

9. activity of Cd2ap [mutant phenotype: PMID 27076424]
   is causally upstream of or within neurotrophin TRK receptor signaling pathway [mutant phenotype: PMID 27076424]

10. activity of Cd2ap [mutant phenotype: PMID 27076424]
   is causally upstream of or within nerve growth factor signaling pathway [mutant phenotype: PMID 27076424]

11. activity of Cd2ap [mutant phenotype: PMID 27076424]
   is causally upstream of or within neuron projection development [mutant phenotype: PMID 27076424]

12. phosphatidylinositol 3-kinase regulatory subunit binding, enabled by Cd2ap [direct assay: PMID 27076424]

13. protein binding, enabled by Cd2ap [physical interaction: PMID 27076424]

14. protein binding, enabled by Ntrk1 [physical interaction: PMID 27076424]

Gene products: Cd2ap, Ntrk1

Model: Cd2ap mouse PMID:27076424